Automatic matches of the figure's words to Homo sapiens gene names (unchecked): JAK1, STAT6, SOCS1

Caption: The speculative model of macrophage alternative activation regulation by estrogen. When estrogen interacts with ERβ, it can keep ERβ away from ATPase. Consequently, this process may enhance Socs1 expression, a negative regulator of the Jak1-Stat6 signaling pathway, to suppress the phosphorylation of Stat6 and inhibit the macrophage alternative phenotype.
Paper: Estrogen Represses Hepatocellular Carcinoma (HCC) Growth via Inhibiting Alternative Activation of Tumor-associated Macrophages (TAMs). Weiwei Yang, et al. J Biol Chem. 2012 Nov 23;287(48):40140-40149. PMC3504728, F7
Pathway figure: Speculative model of macrophage alternative activation regulation by estrogen
